Type: synthetic organic

Targets:
sphingosine kinase 1 [SPHK1] (inhibitor, inhibition; pIC50 6.1; human; PMID 30889352)
sphingosine kinase 2 [SPHK2] (inhibitor, inhibition, selective; pIC50 7.8; human; PMID 30889352)

Ligand: compound 59 [PMID: 30889352]